Possible Homo sapiens genes, matched automatically to the figure's text: KRAS, HRAS, NRAS, IGF1

Caption: . Hypothetical consequences of insulin deficiency and activation of the renin-angiotensin system (RAS) and insulin-like growth factor 1 (IGF-1) cholesterol pathways. Figure illustrates how insulin deficiency and activation of the RAS and IGF-1-cholesterol pathways might explain the link between type 2 diabetes mellitus and an increased risk of cancer. The possible benefits of insulin, statins and RAS inhibitors in reducing the risk of cancer in individuals with different subphenotypes: low density lipoprotein cholesterol (LDL-C) levels <2.8 mmol/L+triglyceride levels <1.7 mmol/L for those with upregulated IGF-1-cholesterol pathway; and LDL-C levels <2.8 mmol/L+albuminuria for those with hyperglycaemia-activated RAS pathway are shown. Double-headed arrow indicates crosstalk between pathways. Dashed arrow indicates pathway without supporting mechanistic evidence. Reprinted from Yang et al., with permission from Springer Nature []. SREBP, sterol regulatory element-binding protein.
Paper: Evolution of Diabetes Care in Hong Kong: From the Hong Kong Diabetes Register to JADE-PEARL Program to RAMP and PEP Program. Ivy H.Y. Ng, et al. Endocrinol Metab (Seoul). 2018 Mar;33(1):17-32. PMC5874192, F2
Pathway figure: Evolution of Diabetes Care in Hong Kong: From the Hong Kong Diabetes Register to JADE-PEARL Program to RAMP and PEP Program
